Text mining of the figure suggests these Homo sapiens genes: ESR1, PTGS1, TRPV1, HMGB1, TLR1, LTB4R, MPO, BRAF, ALOX5, NLRP1, TNFRSF1A, NFE2L2, MAPT, IDO1, TTR, DPP4, RELA, ABCB1, CXCL12, NFKB1

Caption: Network analysis of compounds in T. nucifera and their potential therapeutic targets in RA. The network illustrates the interactions between compounds (numbered blue diamonds) identified in T. nucifera extracts and protein targets associated with RA (purple circle). Orange-round rectangle represents target, with color intensity indicating key targets. Functional enrichment analysis reveals involvement in pathways indicated below the network
Paper: Integrative Discovery Through Network Pharmacology and Molecular Docking Approaches of Phenolic Compounds Isolated from Torreya nucifera to Treat Rheumatoid Arthritis. Duc Dat Le, et al. Int J Mol Sci. 2025 Dec;26(23). PMC12691866, F6
Pathway figure: Network analysis of compounds in T
